Sptlc1, serine palmitoyltransferase, long chain base subunit 1 (Rattus norvegicus)

Lipid-related gene in the LIPID MAPS Proteome Database (LMP013429). Gene ID 361213. UniProt D4A2H2.

Synonyms: Lcb1; Spt1; RGD1306617;
Alternate names: serine palmitoyltransferase 1; serine-palmitoyl-CoA transferase 1; serine palmitoyltransferase subunit 1; long chain base biosynthesis protein 1;
Map Location: 17p14
KEGG pathways: Ceramide biosynthesis; Metabolic pathways; Sphingolipid metabolism; Sphingosine biosynthesis
Reactome pathways: Metabolism; Metabolism of lipids and lipoproteins; Sphingolipid de novo biosynthesis; Sphingolipid metabolism
GO function: pyridoxal phosphate binding (IEA); serine C-palmitoyltransferase activity (IEA)
GO process: ceramide biosynthetic process (IEA); sphinganine biosynthetic process (IEA); sphingomyelin biosynthetic process (IEA); sphingosine biosynthetic process (IEA)
GO component: SPOTS complex (IEA)
Domains: Aminotransferase, class I/classII; Pyridoxal phosphate-dependent transferase; Pyridoxal phosphate-dependent transferase, major region, subdomain 1; Pyridoxal phosphate-dependent transferase, major region, subdomain 2